Cdc37 controls a network of intracellular protein kinases
Cdc37 as a Co-chaperone to Hsp90. Stuart K Calderwood. Subcell Biochem. 2015;78:103-112. PMC6791355, F2

Cdc37 is able to bind to a wide spectrum of protein kinases through their highly conserved catalytic domain. Depicted here is Cdc37 regulation of the ERK-MAP kinase pathway, the phosphatidylinositol-3-kinase (PI-3-K) pathway, Unc-51-like kinase (ULK-1) activity and the activity of AR. The interactions with ERK and PI-3-K are not direct but involve other members of these cascade reactions. In this way, Cdc37 is able to control a wide spectrum of intracellular metabolic pathways involved in cell growth, survival, autophagy and carcinogenesis. AR seems to be exceptional in being a non-kinase client of Cdc37.

Possible Homo sapiens genes, matched automatically to the figure's text: CDC37, AR, ULK1
